Caption: A summary of the involvement of kynurenines in three groups of CNS cognitive disorders: (A) schizophrenia and related conditions such as autism spectrum disorders (SZ), (B) Huntington's disease (HD) and (C) dementias such as HIV-Associated Neurocognitive Disorders (HAND), with probable relevance to conditions such as Alzheimer's disease. The diagram also illustrates the influences of stress on the kynurenine pathway via the induction of glucocorticoid secretion which induces TDO in the liver, and infections which cause the induction of IDO in several subsets of leucocytes via the action of interferons. The activation of IDO or TDO can produce localized depletion of tryptophan from proliferating cells while increasing the concentrations of kynurenine and its metabolites in tissues. Some of these metabolites such as kynurenic acid and quinolinic acid are active primarily on neuronal function, while 3HK and 3HAA have their main effects on T cell proliferation and cytokine secretion.α7NRs, α7-nicotinic cholinoceptors; 3HAA, 3-hydroxyanthranilic acid; 3HK, 3-hydroxykynurenine; DAm, dopamine; Glu, glutamate; Htt, huntingtin; IDO, indoleamine-2,3-dioxygenase; Kyn, kynurenine; Kyna, kynurenic acid; Quin, quinolinic acid; TDO, tryptophan-2,3-dioxygenase; Trp, tryptophan.
Paper: The kynurenine pathway as a therapeutic target in cognitive and neurodegenerative disorders. Trevor W Stone, et al. Br J Pharmacol. 2013 Jul;169(6):1211-1227. PMC3831703, Figure 2
Pathway figure: The kynurenine pathway as a therapeutic target in cognitive and neurodegenerative disorders.
